RHEA:84143: 5alpha-dihydrodeoxycorticosterone + NADPH + H(+) = 3alpha,21-dihydroxy-5alpha-pregnane-20-one + NADP(+)

Participants:
- 5alpha-dihydrodeoxycorticosterone [5α-dihydrodeoxycorticosterone]: CHEBI:81468; formula C21H32O3, charge 0; SMILES C[C@]12CCC(=O)C[C@@H]1CC[C@@H]1[C@@H]2CC[C@]2(C)[C@@H](C(=O)CO)CC[C@@H]12
- NADPH [NADPH(4−)]: CHEBI:57783; formula C21H26N7O17P3, charge -4; SMILES NC(=O)C1=CN([C@@H]2O[C@H](COP(=O)([O-])OP(=O)([O-])OC[C@H]3O[C@@H](n4cnc5c(N)ncnc54)[C@H](OP(=O)([O-])[O-])[C@@H]3O)[C@@H](O)[C@H]2O)C=CC1
- H(+) [hydron]: CHEBI:15378; formula H, charge 1; SMILES [H+]
- 3alpha,21-dihydroxy-5alpha-pregnane-20-one [5-alpha-THDOC]: CHEBI:34461; formula C21H34O3, charge 0; SMILES C[C@]12CC[C@@H](O)C[C@@H]1CC[C@@H]1[C@@H]2CC[C@]2(C)[C@@H](C(=O)CO)CC[C@@H]12
- NADP(+) [NADP(3−)]: CHEBI:58349; formula C21H25N7O17P3, charge -3; SMILES NC(=O)c1ccc[n+]([C@@H]2O[C@H](COP(=O)([O-])OP(=O)([O-])OC[C@H]3O[C@@H](n4cnc5c(N)ncnc54)[C@H](OP(=O)([O-])[O-])[C@@H]3O)[C@@H](O)[C@H]2O)c1
Reaction SMILES (left to right): [H][C@@]12CC[C@]3([H])[C@]([H])(CC[C@@]4(C)[C@@]3([H])CC[C@]4([H])C(=O)CO)[C@@]1(C)CCC(=O)C2.NC(=O)C1=CN([C@@H]2O[C@H](COP(=O)([O-])OP(=O)([O-])OC[C@H]3O[C@@H](N4C=NC5=C4N=CN=C5N)[C@H](OP(=O)([O-])[O-])[C@@H]3O)[C@@H](O)[C@H]2O)C=CC1.[H+]>>[H][C@@]12CC[C@]3([H])[C@]([H])(CC[C@]4(C)[C@@H](C(=O)CO)CC[C@@]34[H])[C@@]1(C)CC[C@@H](O)C2.NC(=O)C1=CC=C[N+]([C@@H]2O[C@H](COP(=O)([O-])OP(=O)([O-])OC[C@H]3O[C@@H](N4C=NC5=C4N=CN=C5N)[C@H](OP(=O)([O-])[O-])[C@@H]3O)[C@@H](O)[C@H]2O)=C1
Status: approved, chemically balanced.
Cross-references: KEGG R08955

Enzymes curated in Swiss-Prot (9 proteins, 5 organisms):
- Homo sapiens (Human): AKR1C4, Aldo-keto reductase family 1 member C4 (P17516; physiological direction left-to-right; experimental; PMID:12604236); AKR1C2, Aldo-keto reductase family 1 member C2 (P52895; physiological direction left-to-right; experimental; PMID:11995921, PMID:12604236); AKR1C1, Aldo-keto reductase family 1 member C1 (Q04828; physiological direction left-to-right; experimental; PMID:11995921, PMID:12604236)
- Bos taurus (Bovine): AKR1C4, Aldo-keto reductase family 1 member C4 (P52898; physiological direction left-to-right; by similarity)
- Macaca fascicularis (Crab-eating macaque) (Cynomolgus monkey): AKR1C4, Aldo-keto reductase family 1 member C4 (Q95JH5; physiological direction left-to-right; by similarity); AKR1C1, Aldo-keto reductase family 1 member C1 (Q95JH7; physiological direction left-to-right; by similarity)
- Macaca fuscata fuscata (Japanese macaque): AKR1C4, Aldo-keto reductase family 1 member C4 (Q95JH4; physiological direction left-to-right; by similarity); AKR1C1, Aldo-keto reductase family 1 member C1 (Q95JH6; physiological direction left-to-right; by similarity)
- Pongo abelii (Sumatran orangutan) (Pongo pygmaeus abelii): AKR1C1, Aldo-keto reductase family 1 member C1 (Q5REQ0; physiological direction left-to-right; by similarity)

Literature: PMID:11995921, PMID:12604236
